Pathway: hydrogen sulfide biosynthesis
Organism: Mucor circinelloides f. lusitanicus (Mucor racemosus var. lusitanicus)

Class: Sulfur metabolism

Sub-pathway: sulfite from sulfate
Step 1 of 3: Sulfate adenylyltransferase, gene MET3, UniProt Q8J0I4, EC 2.7.7.4
  sulfate + ATP + H(+) = adenosine 5'-phosphosulfate + diphosphate [RHEA:18133]
  Regulation: Allosterically inhibited by 3'-phosphoadenosine 5'-phosphosulfate (PAPS).
  Location: Cytoplasm
  Evidence for the pathway: by sequence model
